MNXR191863: NADH:monodehydroascorbate oxidoreductase

Reaction: NADH (MNXM10) + 2 monodehydro-L-ascorbate radical (MNXM1106976) + H(+) (MNXM1) = 2 L-ascorbate (MNXM727871) + NAD(+) (MNXM8)
Mass and charge balanced.
Compounds:
- NADH (MNXM10; chebi:57945), C21H27N7O14P2, charge -2, SMILES NC(=O)C1=CN([C@@H]2O[C@H](COP(=O)([O-])OP(=O)([O-])OC[C@H]3O[C@@H](N4C=NC5=C4N=CN=C5N)[C@H](O)[C@@H]3O)[C@@H](O)[C@H]2O)C=CC1
- monodehydro-L-ascorbate radical (MNXM1106976; chebi:59513), C6H6O6, charge -1, SMILES [O]C1=C([O-])C(=O)O[C@@H]1[C@@H](O)CO
- H(+) (MNXM1; mnx:PROTON), H, charge 1, SMILES [H+]
- L-ascorbate (MNXM727871; chebi:38290), C6H7O6, charge -1, SMILES O=C1O[C@H]([C@@H](O)CO)C([O-])=C1O
- NAD(+) (MNXM8; chebi:57540), C21H26N7O14P2, charge -1, SMILES NC(=O)C1=CC=C[N+]([C@@H]2O[C@H](COP(=O)([O-])OP(=O)([O-])OC[C@H]3O[C@@H](N4C=NC5=C4N=CN=C5N)[C@H](O)[C@@H]3O)[C@@H](O)[C@H]2O)=C1
EC numbers: 1.6.5.4 (monodehydroascorbate reductase (NADH))

The same reaction in each source database:
- KEGG R00095 (NADH:monodehydroascorbate oxidoreductase): NAD+ + 2 Ascorbate <=> NADH + 2 Monodehydroascorbate + H+
- MetaCyc 1.6.5.4-RXN: 2 monodehydroascorbate radical + NADH => H+ + 2 L-ascorbate + NAD+
- Rhea 14581: 2 monodehydro-L-ascorbate radical + NADH + H(+) = 2 L-ascorbate + NAD(+)
- SABIO-RK 677: NAD+ + 2 L-Ascorbate = NADH + H+ + 2 Monodehydroascorbate
